A lipid-related gene of Arabidopsis thaliana (LIPID MAPS Proteome Database).

EC Number: 2.5.1.112
Summary: Encodes a putative adenylate isopentenyltransferase. It catalyzes the formation of isopentenyladenosine 5'-monophosphate (iPMP) from AMP and dimethylallylpyrophosphate (DMAPP), but it has a lower Km for ADP and likely works using ADP or ATP in plants. It is involved in cytokinin biosynthesis.
KEGG pathways: Biosynthesis of secondary metabolites; Metabolic pathways; Zeatin biosynthesis
GO function: ADP dimethylallyltransferase activity (IDA); AMP dimethylallyltransferase activity (IDA); ATP binding (IEA); ATP dimethylallyltransferase activity (IDA)
GO process: cytokinin biosynthetic process (IGI); secondary growth (IGI); tRNA processing (IEA)
GO component: chloroplast (IEA); plastid (IDA)

Name of this entry: IPT1, adenylate isopentenyltransferase 1 (Arabidopsis thaliana).